Predicted impact on the canonical signaling pathways involving (a): ANXA1 (lipocortin) and (b): IFNG and TNF
Functional secretome analysis reveals Annexin-A1 as important paracrine factor derived from fetal mesenchymal stem cells in hepatic regeneration. Dimitra Zagoura, et al. EBioMedicine. 2019 Jul;45:542-552. PMC6642415, F2

Predicted impact on the canonical signaling pathways involving (a): ANXA1 (lipocortin) and (b): IFNγ and TNF. An overall impact in the immune response is depicted. The pathway was generated by Ingenuity pathway Analysis software (IPA).
